CCL18
Organism: Homo sapiens
Protein name: C-C motif chemokine 18

Receptors in cell-cell communication lists:
1. CCR8 (C-C chemokine receptor type 8): listed by CellCall (via LIANA), CellPhoneDB (via LIANA), CellPhoneDB v5, CellTalkDB, Cellinker (via LIANA), ConnectomeDB2025, ICELLNET (via LIANA), ICELLNET v2, LIANA consensus, LRdb, NicheNet v2, OmniPath ligrecextra, connectomeDB2020; Signaling by Chemokines; ligand-receptor; Chemokine: CC; secreted ligand; stimulation; PMID 24218476, 23999500
2. CCR3 (C-C chemokine receptor type 3): listed by CellCall (via LIANA), CellTalkDB, Cellinker (via LIANA), ConnectomeDB2025, ICELLNET (via LIANA), ICELLNET v2, LIANA consensus, NicheNet v2, connectomeDB2020; Chemokine: CC; secreted ligand; PMID 22633458, 23999500, 23951310, 24218476
3. ACKR1 (Atypical chemokine receptor 1): listed by CellChatDB (via LIANA), CellChatDB v2, Cellinker (via LIANA), ConnectomeDB2025, LIANA consensus, NicheNet v2; CCL signalling; secreted signaling; PMID 26740381, 15358176
4. CCR1 (C-C chemokine receptor type 1): listed by CellCall (via LIANA), CellPhoneDB (via LIANA), CellTalkDB, LIANA consensus, NicheNet v2; PMID 32103204
5. PITPNM3 (Membrane-associated phosphatidylinositol transfer protein 3): listed by ConnectomeDB2025, ICELLNET (via LIANA), ICELLNET v2, LIANA consensus, connectomeDB2020; Chemokine: CC; secreted ligand; PMID 22633458, 24218476, 21481794
6. C14orf1: listed by LRdb, Ramilowski 2015, iTALK; literature supported; cytokine; PMID 16169070
7. CCR5 (C-C chemokine receptor type 5): listed by NicheNet v2
8. ERG28 (Ergosterol biosynthetic protein 28 homolog): listed by OmniPath ligrecextra; PMID 16169070
9. GPER1 (G protein-coupled estrogen receptor 1): listed by ConnectomeDB2025; PMID 32487604